hsa-miR-6768-5p
Mus musculus, miRTarBase

Content: experimentally tested microRNA to target interactions; genes are those of the organism named

Weak evidence from HITS-CLIP聽, PMID 24038734 (5):
Il1rapl1, Map4, Nanos1, Prkx, Unc5b
